Candidate Homo sapiens genes, from OCR of the figure and alias matching: LPL, RAC1, CYTH2, CDC42

Caption: Based on the data described herein and our previously published data [, ], we propose a model for potential involvement of ARNO as a GEF for Arf6 in promoting GSIS in pancreatic β-cells. We propose that glucose activates islet endogenous ARNO to facilitate the conversition of inactive GDP-bound Arf6 to its GTP-bound biologically active conformation. Essential nature for ARNO in this signaling cascade was demonstrated via the use of molecular biological [E156 mutant and siRNA-ARNO] and pharmacological approaches [e.g., secinH3]. A role for Arf6 in GSIS was confirmed via molecular biological [i.e., Arf6-T27N mutant and siRNA-Arf6] approaches. These data confirm the original observations of Lawrence and Birnbaum []. We propose that the activation of ARNO/Arf6 signaling pathway leads to the activation of PLD [] leading to the generation of fusigenic lipids [e.g., PA], which in turn, promote dissociation of Rac1/GDI complexes leading to the activation and membrane association of Rac1 [, ]. Our time course studies also suggest that ARNO-mediated activation of Cdc42 [within 1 min] is unstream to Rac1 activation [15-20 min] together suggesting that ARNO facilitates sequential activation of Arf6, Cdc42 and Rac1 to promote insulin secretion. Potential mechanisms underlying Arf6 mediated activation of Cdc42 remain to be determined. It might include dissociation of Cdc42/GDI complex by biologically-active lipids as in the case of Rac1 [, ] or inhibition of GAP activity specific for Cdc42 by ARNO/Arf6 signaling pathway [see Discussion]. These aspects are being investigated in our laboratory currently.
Paper: Arf nucleotide binding site opener [ARNO] promotes sequential activation of Arf6, Cdc42 and Rac1 and insulin secretion in INS 832/13 β-cells and rat islets. Bhavaani Jayaram, et al. Biochem Pharmacol. ;81(8):1016-1027. PMC3073812, Figure 8
Pathway figure: Arf nucleotide binding site opener [ARNO] promotes sequential activation of Arf6, Cdc42 and Rac1 and insulin secretion in INS 832/13 Beta-cells and rat islets
